Effect of Oxidative Stress on the Estrogen-NOS-NO-KCa Channel Pathway in Uteroplacental Dysfunction: Its Implication in Pregnancy Complications
Effect of Oxidative Stress on the Estrogen-NOS-NO-KCa Channel Pathway in Uteroplacental Dysfunction: Its Implication in Pregnancy Complications. Xiang-Qun Hu, et al. Oxid Med Cell Longev. 2019;2019:9194269. PMC6387699, F1

Estrogen (E2β) regulates uterine artery function partly via its actions on endothelial nitric oxide synthase (eNOS) in the endothelial cell (EC) and the large-conductance Ca2+-activated K+ (BKCa) channel in vascular smooth muscle cell (VSMC) during pregnancy. Shear stress stimulates eNOS activity, leading to increased NO production. E2β could increase the expression of eNOS in ECs via interacting with nuclear estrogen receptors (ERs) and/or elevate eNOS activity via interacting with the G protein-coupled estrogen receptor (GPER, GPR30) or membrane-associated ERα and ERβ. In addition, E2β increases the expression of the BKCa channel β1 subunit encoded by KCNMB1 and channel activity via upregulating ten-eleven translocation methylcytosine dioxygenase 1 (TET1, encoded by TET1) in VSMCs. Moreover, the activity of the BKCa channel can be enhanced by NO-PKG signaling. In pregnancy complications, excessive oxygen species (ROS) impair the estrogen-NOS-NO-BKCa channel pathway.

Automatic matches of the figure's words to Homo sapiens gene names (unchecked): NOS3, GC, TET1
